Reaction: lipoxin A4 + H(+) = 5,6-Ep-15S-HETE + H2O
Mass and charge balanced.
Compounds:
- lipoxin A4 (MNXM12129; chebi:67026), C20H31O5, charge -1, SMILES CCCCC[C@H](O)/C=C/C=C\C=C\C=C\[C@@H](O)[C@@H](O)CCCC(=O)[O-]
- H(+) (MNXM1; mnx:PROTON), H, charge 1, SMILES [H+]
- 5,6-Ep-15S-HETE (MNXM162458; chebi:64095), C20H30O4, charge 0, SMILES CCCCC[C@H](O)/C=C/C=C\C=C\C=C\[C@@H]1O[C@H]1CCCC(=O)O
- H2O (WATER; mnx:WATER), H2O, charge 0, SMILES [H]O[H]

The same reaction in each source database:
- BiGG: Lipoxin A4(1-) = H2O H2O + 5(S),6(S)-epoxy-15(S)-hydroxy-7E,9E,11Z,13E-eicosatetraenoic acid anion; 5(S),6(S)-epoxy-15(S)-HETE
- KEGG: 5,6-Epoxytetraene + H2O <=> Lipoxin A4
- ModelSEED: H2O + 5,6-Epoxytetraene = LXA4
- VMH: Water + 5(S),6(S)-epoxy-15(S)-hydroxy-7E,9E,11Z,13E-eicosatetraenoic acid anion => Lipoxin A4

Names: Microsomal Epoxide Hydrolase; RE3040; R07031
EC numbers: 3.3.2.-
Source identifiers: BiGG RE3040C, BiGG RE3040R, BiGG RE3040X, KEGG R07031, ModelSEED rxn04838, VMH HMR_1026, VMH RE3040C, VMH RE3040R, VMH RE3040X
MetaNetX MNXR103780
